Pathway figure: Alkene carboheteroatom functionalization via radical or radical-polar crossover processes
Paper: Iron-catalysed radical difunctionalization of alkenes. Achyut R. Gogoi, et al. Nat Synth. 2025 Sep;4(9). PMC12574679, F4
Text mining of the figure suggests these Homo sapiens genes: SET, AR, LPO

Caption: a, Reaction pathways for alkene carboheteroatom functionalization via radical and radical-polar crossover pathways.b–s, Illustrative reaction schemes showcasing diverse examples of alkene carboheteroatom functionalizations. Nuc, nucleophile; TMS, trimethylsilyl; OAc, acetate; MTBE, methyl tert-butyl ether; DME, 1,2-dimethoxyethane; LPO, lauryl peroxide; DCE, 1,2-dichloroethane; dppe, 1,2-bis(diphenylphosphino) ethane; DMA, N,N-dimethylacetamide; DMF, N,N-dimethylformamide; HFIP, 1,1,1,3,3,3 hexafluoroisopropanol; DTBP, di-tert-butyl peroxide; TBPB, tert-butyl peroxybenzoate; NCS, N-chlorosuccinimide; MTBE, methyl tert-butyl ether
